SU 12662
Homo sapiens, Comparative Toxicogenomics Database, MeSH C544393

Interactions in context:
- CYP3A4 protein results in increased chemical synthesis of SU 12662 (PMID 29847931)
- [CYP3A4 protein results in increased metabolism of Sunitinib] which results in increased chemical synthesis of SU 12662 (PMID 29847931)
